yybP-ykoY regulon
Proteus mirabilis HI4320, RegPrecise 3

Regulator family: RF00080
Regulog: yybP-ykoY - Enterobacteriales
Regulator type: RNA regulatory element
Size: 1 genes in 1 operons
Method: comparative genomics reconstruction; positions are relative to the first gene's start codon

Regulated operons:
- COG1971. Element: ATCAAGTCATTGGGG... at -198 (score 51.5). Genes: COG1971 (PMI1608): Putative membrane protein, COG1971.
